# phage shock protein C
KEGG ortholog K03973
Symbol: pspC

Functional classification
  KEGG Orthology (KO) > Brite Hierarchies > Protein families: genetic information processing > Transcription factors
  KEGG Orthology (KO) > Brite Hierarchies > Protein families: signaling and cellular processes > Prokaryotic defense system
  Transcription factors > Prokaryotic type > Other transcription factors > Others
  Prokaryotic defense system > Toxin-antitoxin system (TA system) > Type II TA system > PspC-PspB

Genes in model organisms
  Escherichia coli K-12 MG1655: pspC

Cross-references
  COG: COG1983

References
  Brissette JL et al. Characterization and sequence of the Escherichia coli stress-induced psp operon. J Mol Biol 220:35-48 (1991) PMID:1712397
